Organism: Homo sapiens

Ligands in cell-cell communication lists:
1. C1QA (Complement C1q subcomponent subunit A): listed by Baccin 2019 (via LIANA), EMBRACE (via LIANA)
2. C3 (Complement C3): listed by Baccin 2019 (via LIANA), EMBRACE (via LIANA)

Receptor: CR1L
Protein name: Complement component receptor 1-like protein